MNXR191434: FMN-OX-RXN.c

Reaction: Ox-FMN-Flavoproteins (MNXM1105929) + a reduced iron-sulfur protein (MNXM5752) = Red-FMNH2-Flavoproteins (MNXM1107625) + iron-sulfur protein (MNXM57767)
Not balanced or not checked.
Compounds:
- Ox-FMN-Flavoproteins (MNXM1105929; seedM:cpd27731)
- a reduced iron-sulfur protein (MNXM5752; metacycM:FeS-Proteins-Reduced)
- Red-FMNH2-Flavoproteins (MNXM1107625; seedM:cpd28056)
- iron-sulfur protein (MNXM57767; chebi:35135)

The same reaction in each source database:
- ModelSEED rxn19709 (FMN-OX-RXN.c): FeS-Proteins + Red-FMNH2-Flavoproteins = 2 H+ + FeS-Proteins-Reduced + Ox-FMN-Flavoproteins
